# Lifr+Il6st
Organism: Mus musculus

Ligands in cell-cell communication lists:
1. Ctf1 (Cardiotrophin-1): listed by CellChatDB v2; LIFR signalling; secreted signaling; KEGG: mmu04060
2. Lif (Leukemia inhibitory factor): listed by CellChatDB v2; LIFR signalling; secreted signaling; KEGG: mmu04060
3. Osm (Oncostatin-M): listed by CellChatDB v2; OSM signalling; secreted signaling; KEGG: mmu04060